superpathway of ergosterol biosynthesis II

Source: MetaCyc pathway diagram

Processes:
1. NAD(P)H + H+ + 2 (2E,6E)-farnesyl diphosphate => 2 diphosphate + squalene + NAD(P)+
   catalysed by: lycopaoctaene synthase; SQS1 [endoplasmic reticulum]; SQS [endoplasmic reticulum]; squalene synthetase; squalene synthase
2. O2 + a reduced [NADPH-hemoprotein reductase] + squalene => (3S)-2,3-epoxy-2,3-dihydrosqualene + an oxidized [NADPH-hemoprotein reductase] + H2O
   catalysed by: squalene monooxygenase [endoplasmic reticulum] (needs or is activated by FAD [endoplasmic reticulum]) (inhibited by tellurite [endoplasmic reticulum], selenite [endoplasmic reticulum]); squalene monooxygenase (needs or is activated by NADPH, FAD) (inhibited by terbinafine); squalene monooxygenase; squalene epoxidase
3. (3S)-2,3-epoxy-2,3-dihydrosqualene => cycloartenol
   catalysed by: AsCS1; cycloartenol synthase; CAS1
4. cycloartenol + SAM => H+ + (24R)-24-methylcycloarta-25-en-3-β-ol + SAH
5. (24R)-24-methylcycloarta-25-en-3-β-ol => 4α, 14α-dimethyl ergosta-8,25(27)-dienol
6. 4α, 14α-dimethyl ergosta-8,25(27)-dienol => ergosta-8,25(27)-dienol
7. ergosta-8,25(27)-dienol => ergosta-7,25(27)-dienol
8. NADPH + H+ + ergosta-7,25(27)-dienol => NADP+ + ergost-7-enol
9. ergost-7-enol + 2 H+ + O2 + 2 a ferrocytochrome b5 => ergosta-5,7-dienol + 2 H2O + 2 a ferricytochrome b5
   catalysed by: sterol C-5 desaturase
10. ergosta-5,7-dienol + NADP+ => ergosterol + H+ + NADPH
11. pyruvate + H+ + D-glyceraldehyde 3-phosphate => CO2 + 1-deoxy-D-xylulose 5-phosphate
   catalysed by: 1-deoxy-D-xylulose 5-phosphate synthase; Dxs; Dxs (needs or is activated by thiamine diphosphate) (inhibited by methyl-acetylphosphonate, fluoropyruvate)
12. 1-deoxy-D-xylulose 5-phosphate + H+ + NADPH <=> NADP+ + MEP
   catalysed by: 1-deoxy-D-xylulose 5-phosphate reductoisomerase [chloroplast] (inhibited by fosmidomycin [chloroplast]); 1-deoxy-D-xylulose 5-phosphate reductoisomerase; 1-deoxy-D-xylulose 5-phosphate reductoisomerase, apicoplast (needs or is activated by Mn2+ [plastid], Mg2+ [plastid]) (inhibited by FR-900098 [plastid], fosmidomycin [plastid]); Dxr (needs or is activated by NADPH, Mn2+) (inhibited by fosmidomycin); BAB2_0264
13. CTP + H+ + MEP => diphosphate + 4-(cytidine 5'-diphospho)-2-C-methyl-D-erythritol
   catalysed by: IspD; 4-diphosphocytidyl-2C-methyl-D-erythritol synthase (needs or is activated by Ca2+, Mg2+, Co2+, Ni2+, Mn2+)
14. ATP + 4-(cytidine 5'-diphospho)-2-C-methyl-D-erythritol => ADP + H+ + 2-phospho-4-(cytidine 5'-diphospho)-2-C-methyl-D-erythritol
   catalysed by: 4-diphosphocytidyl-2-C-methyl-D-erythritol kinase (needs or is activated by Mg2+); IspE
15. 2-phospho-4-(cytidine 5'-diphospho)-2-C-methyl-D-erythritol => CMP + 2-C-methyl-D-erythritol-2,4-cyclodiphosphate
   catalysed by: 2C-methyl-D-erythritol 2,4-cyclodiphosphate synthase; IspF
16. a reduced flavodoxin + 2-C-methyl-D-erythritol-2,4-cyclodiphosphate => H2O + H+ + (E)-4-hydroxy-3-methylbut-2-en-1-yl diphosphate + an oxidized flavodoxin
17. (E)-4-hydroxy-3-methylbut-2-en-1-yl diphosphate + 2 H+ + 2 a reduced ferredoxin [iron-sulfur] cluster => 2 an oxidized ferredoxin [iron-sulfur] cluster + DMAPP + H2O
   catalysed by: 1-hydroxy-2-methyl-2-(E)-butenyl 4-diphosphate reductase [plastid stroma]; IspH (needs or is activated by FAD, Co2+, pamidronate) (inhibited by EDTA)
18. DMAPP <=> IPP
   catalysed by: Idi (needs or is activated by Mg2+, Zn2+) (inhibited by bromohydrin of isopentenyl pyrophosphate, iodoacetamide); isopentenyl diphosphate isomerase; Idi1 [cytoplasm]; isopentenyl-diphosphate delta-isomerase 2 [peroxisome]; isopentenyl-diphosphate delta-isomerase 1 [peroxisome] (needs or is activated by Mg2+ [peroxisome]); Fni; isopentenyl pyrophosphate isomerase [chromoplast]
19. 2 H+ + 2 a reduced ferredoxin [iron-sulfur] cluster + (E)-4-hydroxy-3-methylbut-2-en-1-yl diphosphate => IPP + H2O + 2 an oxidized ferredoxin [iron-sulfur] cluster
   catalysed by: IspH; 1-hydroxy-2-methyl-2-(E)-butenyl 4-diphosphate reductase [plastid stroma]
20. DMAPP + IPP <=> geranyl diphosphate + diphosphate
   catalysed by: geranylpyrophosphate synthase [chloroplast]; farnesyl diphosphate synthase; stellata-2,6,19-triene synthase; E-farnesyl diphosphate synthase; geranyl diphosphate synthase; Erg20; geranyl diphosphate synthase (GPPS.LSU, GPPS.SSU); geranyl diphosphate synthase / myrcene synthase; IdsA (needs or is activated by Mn2+, Mg2+); ω,E,E-farnesyl diphosphate synthase / dimethylallyltranstransferase; GPPS (geranyl pyrophosphate synthase, small subunit, geranyl pyrophosphate synthase, large subunit) (inhibited by risedronate, alendronate, zoledronate, herbicide 14A, minodronate, pamidronate); farnesyl pyrophosphate synthase; geranylgeranyl diphosphate synthase; IspA (needs or is activated by Mg2+) (inhibited by iodoacetamide)
21. IPP + geranyl diphosphate <=> diphosphate + (2E,6E)-farnesyl diphosphate
   catalysed by: Erg20; farnesyl diphosphate synthase; IdsA (needs or is activated by Mg2+, Mn2+); E-farnesyl diphosphate synthase; ω,E,E-farnesyl diphosphate synthase / dimethylallyltranstransferase; geranylgeranyl diphosphate synthase; phomopsene synthase; ω,E,E-farnesyl diphosphate synthase; stellata-2,6,19-triene synthase; Rv3398c; IspA (needs or is activated by Mg2+) (inhibited by iodoacetamide)

Identifier: PWY-7156
